MNXR153588: 10-formyltetrahydrofolate:L-methionyl-tRNA N-formyltransferase

Reaction: (6R)-10-formyltetrahydrofolate (MNXM1102376) + L-Methionyl-tRNA (MNXM741321) = (6S)-5,6,7,8-tetrahydrofolate (MNXM1103936) + N-Formylmethionyl-tRNA (MNXM741601)
Mass and charge balanced.
EC numbers: 2.1.2.9 (methionyl-tRNA formyltransferase)

The same reaction in each source database:
- KEGG R03940 (10-formyltetrahydrofolate:L-methionyl-tRNA N-formyltransferase): L-Methionyl-tRNA + 10-Formyltetrahydrofolate <=> Tetrahydrofolate + N-Formylmethionyl-tRNA
